Regulon: FruR regulon
Species: Staphylococcus saprophyticus subsp. saprophyticus ATCC 15305
Database: RegPrecise 3
Biological process: Fructose utilization
Effector: Fructose-6-phosphate
Regulator family: DeoR
Regulator locus tag: SSP2019
Regulog: FruR - Staphylococcaceae
Regulator type: Transcription factor
Regulation mode: repressor
Size: 3 genes in 1 operons
Method: comparative genomics reconstruction; positions are relative to the first gene's start codon

Regulated operons:
- fruR-fruB-fruA. Sites: TGACTGTTTTTGATTGTTTT at -84 (score 5.7); TGATTGTTTTTGACGAAAAA at -74 (score 5.6). Genes: fruR (SSP2019): Transcriptional repressor of the fructose operon, DeoR family; fruB (SSP2018): 1-phosphofructokinase (EC 2.7.1.56); fruA (SSP2017): PTS system, fructose-specific IIA component (EC 2.7.1.69) / PTS system, fructose-specific IIB component (EC 2.7.1.69) / PTS system, fructose-specific IIC component (EC 2.7.1.69).
